# ACKR1
Organism: Homo sapiens
Protein name: Atypical chemokine receptor 1

Ligands in cell-cell communication lists:
CCL2 (C-C motif chemokine 2): listed by CellChatDB (via LIANA), CellChatDB v2, CellPhoneDB (via LIANA), CellPhoneDB v5, CellTalkDB, Cellinker (via LIANA), ConnectomeDB2025, ICELLNET (via LIANA), ICELLNET v2, LIANA consensus, LRdb, NicheNet v1, NicheNet v2, OmniPath ligrecextra, Pavlicev 2017, Qiao 2014, connectomeDB2020; CCL signalling; secreted signaling; Signaling by Chemokines; ligand-receptor; Chemokine: CC; secreted ligand; predicted; PMID 26740381, 24218476, 22633458, 10699158, 13679391, 17416748, 15358176, 8132497
CCL5 (C-C motif chemokine 5): listed by CellChatDB (via LIANA), CellChatDB v2, CellPhoneDB (via LIANA), CellPhoneDB v5, CellTalkDB, Cellinker (via LIANA), ConnectomeDB2025, ICELLNET (via LIANA), ICELLNET v2, LIANA consensus, LRdb, NicheNet v1, NicheNet v2, OmniPath ligrecextra, Pavlicev 2017, Qiao 2014, connectomeDB2020; CCL signalling; secreted signaling; Signaling by Chemokines; ligand-receptor; Chemokine: CC; secreted ligand; predicted; PMID 26740381, 24218476, 22633458, 10699158, 12081195, 17416748, 13679391, 15358176, 7592830, 8132497, 9195930
CCL17 (C-C motif chemokine 17): listed by CellChatDB (via LIANA), CellChatDB v2, CellPhoneDB (via LIANA), CellTalkDB, Cellinker (via LIANA), ConnectomeDB2025, ICELLNET (via LIANA), ICELLNET v2, LIANA consensus, LRdb, NicheNet v1, NicheNet v2, OmniPath ligrecextra, Pavlicev 2017, Qiao 2014, connectomeDB2020; CCL signalling; secreted signaling; Chemokine: CC; secreted ligand; predicted; PMID 26740381, 22633458, 10699158, 13679391, 15358176
CXCL1 (Growth-regulated alpha protein): listed by CellChatDB (via LIANA), CellChatDB v2, CellPhoneDB (via LIANA), CellPhoneDB v5, CellTalkDB, Cellinker (via LIANA), ConnectomeDB2025, HPMR (via LIANA), ICELLNET (via LIANA), ICELLNET v2, LIANA consensus, LRdb, NicheNet v2, OmniPath ligrecextra, Qiao 2014, connectomeDB2020; CXCL signalling; secreted signaling; Signaling by Chemokines; ligand-receptor; Chemokine: CXC; secreted ligand; stimulation; PMID 26740381, 24218476, 22633458, 24625696, 10699158, 12734373, 7592830, 13679391, 8132497, 9195930
CXCL8 (Interleukin-8): listed by CellChatDB (via LIANA), CellChatDB v2, CellPhoneDB (via LIANA), CellPhoneDB v5, CellTalkDB, Cellinker (via LIANA), ConnectomeDB2025, ICELLNET (via LIANA), ICELLNET v2, LIANA consensus, LRdb, NicheNet v2, OmniPath ligrecextra, Pavlicev 2017, Qiao 2014, connectomeDB2020; CXCL signalling; secreted signaling; Signaling by Chemokines; ligand-receptor; Chemokine: CXC; secreted ligand; PMID 26740381, 24218476, 22633458, 9921412, 17416748, 15358176, 10699158, 15720550, 7592830, 8132497, 8558064, 10206993, 9195930
CCL7 (C-C motif chemokine 7): listed by Baccin 2019 (via LIANA), CellChatDB (via LIANA), CellChatDB v2, CellPhoneDB (via LIANA), CellTalkDB, Cellinker (via LIANA), ConnectomeDB2025, LIANA consensus, LRdb, NicheNet v1, NicheNet v2, OmniPath ligrecextra, Pavlicev 2017, Qiao 2014, connectomeDB2020; CCL signalling; secreted signaling; secreted ligand; predicted; PMID 26740381, 10699158, 13679391, 15358176
CXCL5 (C-X-C motif chemokine 5): listed by CellChatDB (via LIANA), CellChatDB v2, CellPhoneDB (via LIANA), CellTalkDB, Cellinker (via LIANA), ConnectomeDB2025, LIANA consensus, LRdb, NicheNet v1, NicheNet v2, OmniPath ligrecextra, Pavlicev 2017, Qiao 2014, connectomeDB2020; CXCL signalling; secreted signaling; secreted ligand; predicted; PMID 26740381, 10699158, 13679391, 15358176
CCL8 (C-C motif chemokine 8): listed by CellChatDB (via LIANA), CellChatDB v2, CellPhoneDB (via LIANA), CellTalkDB, Cellinker (via LIANA), ConnectomeDB2025, LIANA consensus, LRdb, NicheNet v1, NicheNet v2, OmniPath ligrecextra, Qiao 2014, connectomeDB2020; CCL signalling; secreted signaling; secreted ligand; predicted; PMID 26740381, 13679391, 15358176
CCL11 (Eotaxin): listed by CellChatDB (via LIANA), CellChatDB v2, CellTalkDB, Cellinker (via LIANA), ConnectomeDB2025, ICELLNET (via LIANA), ICELLNET v2, LIANA consensus, LRdb, NicheNet v2, Pavlicev 2017; CCL signalling; secreted signaling; Chemokine: CC; PMID 26740381, 22633458, 10699158, 15358176
CCL13 (C-C motif chemokine 13): listed by Baccin 2019 (via LIANA), CellChatDB (via LIANA), CellChatDB v2, CellTalkDB, Cellinker (via LIANA), ConnectomeDB2025, ICELLNET (via LIANA), ICELLNET v2, LIANA consensus, LRdb, NicheNet v2; CCL signalling; secreted signaling; Chemokine: CC; PMID 26740381, 22633458, 10699158, 15358176
CCL14 (C-C motif chemokine 14): listed by CellChatDB (via LIANA), CellChatDB v2, CellTalkDB, Cellinker (via LIANA), ConnectomeDB2025, ICELLNET (via LIANA), ICELLNET v2, LIANA consensus, LRdb, NicheNet v2, Pavlicev 2017; CCL signalling; secreted signaling; Chemokine: CC; PMID 26740381, 22633458, 9405404, 15358176
CXCL6 (C-X-C motif chemokine 6): listed by Baccin 2019 (via LIANA), CellChatDB (via LIANA), CellChatDB v2, CellTalkDB, Cellinker (via LIANA), ConnectomeDB2025, LIANA consensus, LRdb, NicheNet v1, NicheNet v2, Pavlicev 2017; CXCL signalling; secreted signaling; predicted; PMID 26740381, 10699158, 15358176
CXCL11 (C-X-C motif chemokine 11): listed by CellChatDB (via LIANA), CellChatDB v2, CellTalkDB, Cellinker (via LIANA), ConnectomeDB2025, LIANA consensus, LRdb, NicheNet v2, Pavlicev 2017; CXCL signalling; secreted signaling; PMID 26740381, 10699158, 15358176
CXCL2 (C-X-C motif chemokine 2): listed by Baccin 2019 (via LIANA), CellChatDB (via LIANA), CellChatDB v2, Cellinker (via LIANA), ConnectomeDB2025, ICELLNET (via LIANA), ICELLNET v2, LIANA consensus, NicheNet v2; CXCL signalling; secreted signaling; Chemokine: CXC; inferred from the human pair; PMID 26740381, 22633458, 30446388
PPBP (Platelet basic protein): listed by CellTalkDB, ICELLNET (via LIANA), ICELLNET v2, LIANA consensus, LRdb, NicheNet v2, OmniPath ligrecextra; Chemokine; PMID 22633458, 10699158
CCL1 (C-C motif chemokine 1): listed by CellChatDB (via LIANA), CellChatDB v2, Cellinker (via LIANA), ConnectomeDB2025, LIANA consensus, NicheNet v2; CCL signalling; secreted signaling; PMID 26740381, 15358176
CCL16 (C-C motif chemokine 16): listed by CellChatDB (via LIANA), CellChatDB v2, Cellinker (via LIANA), ConnectomeDB2025, LIANA consensus, NicheNet v2; CCL signalling; secreted signaling; PMID 26740381, 15358176
CCL18 (C-C motif chemokine 18): listed by CellChatDB (via LIANA), CellChatDB v2, Cellinker (via LIANA), ConnectomeDB2025, LIANA consensus, NicheNet v2; CCL signalling; secreted signaling; PMID 26740381, 15358176
CXCL10 (C-X-C motif chemokine 10): listed by CellChatDB (via LIANA), CellChatDB v2, Cellinker (via LIANA), ConnectomeDB2025, LIANA consensus, NicheNet v2; CXCL signalling; secreted signaling; PMID 26740381, 15358176
CXCL13 (C-X-C motif chemokine 13): listed by CellChatDB (via LIANA), CellChatDB v2, Cellinker (via LIANA), ConnectomeDB2025, LIANA consensus, NicheNet v2; CXCL signalling; secreted signaling; PMID 26740381, 15358176
CXCL9 (C-X-C motif chemokine 9): listed by CellChatDB (via LIANA), CellChatDB v2, Cellinker (via LIANA), ConnectomeDB2025, LIANA consensus, NicheNet v2; CXCL signalling; secreted signaling; PMID 26740381, 15358176
PF4 (Platelet factor 4): listed by CellPhoneDB (via LIANA), CellTalkDB, LIANA consensus, NicheNet v1, NicheNet v2, Qiao 2014; predicted; PMID 32103204
CXCL3 (C-X-C motif chemokine 3): listed by CellChatDB (via LIANA), CellChatDB v2, Cellinker (via LIANA), LIANA consensus, NicheNet v2; CXCL signalling; secreted signaling; PMID 26740381
CCL22 (C-C motif chemokine 22): listed by Baccin 2019 (via LIANA), NicheNet v2
DBP (D site-binding protein): listed by Cellinker (via LIANA), LIANA consensus
CXCL12 (Stromal cell-derived factor 1): listed by ConnectomeDB2025; PMID 34404752
Glycerol: listed by MetaLinksDB; metabolite binding; score 800
IL8: listed by LRdb